CTP biosynthesis via salvage pathway in Leuconostoc citreum (strain KM20)

Class: Pyrimidine metabolism

Sub-pathway: CTP from cytidine
Step 1 of 3: Uridine kinase, gene udk (LCK_00460), UniProt B1MXP1, EC 2.7.1.48
  uridine + ATP = UMP + ADP + H(+) [RHEA:16825]
  cytidine + ATP = CMP + ADP + H(+) [RHEA:24674]
  Location: Cytoplasm
  Evidence for the pathway: by sequence model
